COQ9, coenzyme Q9 homolog (S. cerevisiae) (Macaca mulatta)

Lipid-related gene in the LIPID MAPS Proteome Database (LMP013938). Gene ID 704657. UniProt F6VRG9.

Map Location: chromosome:20
GO process: mitochondrial electron transport, NADH to ubiquinone (IEA); ubiquinone biosynthetic process (IEA)
GO component: mitochondrion (IEA)
Domains: COQ9; Ubiquinone biosynthesis protein COQ9